# mmu-miR-668-3p

Organism: Mus musculus
Source: miRTarBase
Content: experimentally tested microRNA to target interactions; genes are those of the organism named

Weak evidence from HITS-CLIP, PMID 21258322 (5):
- Dnajc18 (DnaJ heat shock protein family (Hsp40) member C18)
- Pla2g7 (phospholipase A2, group VII (platelet-activating factor acetylhydrolase, plasma))
- Zmym2 (zinc finger, MYM-type 2)
- Nup133 (nucleoporin 133)
- Nucleolin (nucleolin multifunctional protein)

Weak evidence from HITS-CLIP, PMID 23142080 (3):
- Ms4a15 (membrane-spanning 4-domains, subfamily A, member 15)
- Myh10 (myosin, heavy polypeptide 10, non-muscle)
- Rcn3 (reticulocalbin 3, EF-hand calcium binding domain)

Weak evidence from HITS-CLIP, PMID 23597149 (2):
Epha7, Ifi44

Weak evidence from HITS-CLIP, PMID 25083871 (3):
Acmsd, Sod2, Zfp354a
